Organism: Homo sapiens
Source: HumanCyc (gene list; steps from MetaCyc)

Reaction steps:
1. H2O + L-methionine + ATP => diphosphate + phosphate + S-adenosyl-L-methionine (EC 2.5.1.6)
   enzyme: Methionine adenosyltransferase 2 subunit beta, encoded by MAT2B
   enzyme: S-adenosylmethionine synthetase isoform type-1, encoded by MAT1A
   enzyme: S-adenosylmethionine synthetase isoform type-2, encoded by MAT2A
2. S-adenosyl-L-methionine + a demethylated methyl acceptor => S-adenosyl-L-homocysteine + a methylated methyl acceptor + H+ (EC 2.1.1)
3. S-adenosyl-L-homocysteine + H2O => L-homocysteine + adenosine (EC 3.3.1.1)
   enzyme: adenosylhomocysteinase, encoded by AHCY

Genes (6): MAT2B, MAT1A, MAT2A, AHCY, AHCYL1, AHCYL2

This is the pathway L-methionine degradation I (to L-homocysteine)

Identifier: METHIONINE-DEG1-PWY
Pathway class: L-methionine Degradation
Part of: superpathway of L-methionine salvage and degradation; superpathway of L-cysteine biosynthesis (mammalian)
Expected taxonomic range: Archaea; Bacteria; Eukaryota
References: PMID 15539209, 3309559

Summary (from the reference record of this pathway):
In the degradation pathway shown here, L-methionine is first metabolized toS-adenosyl-L-methionine (SAM), a compound that mediates most biological methylations. In the second reaction, the S-methyl group is transferred to other acceptors in a transmethylation step. The product, S-adenosyl-L-homocysteine, is then hydrolyzed to L-homocysteine and adenosine.

L-homocysteine is a branch point. In rats and humans approximately half of the homocysteine formed is remethylated back to methionine via two salvage pathways, one involving methionine synthase (EC 2.1.1.13), and the other involving betaine-homocysteine S-methyltransferase (EC 2.1.1.5) (see methionine salvage from homocysteine).

The remainder of the homocysteine is degraded further. The first step is the condensation with serine to form L-cystathionine. cystathionine γ-lyase catalyzes cleavage of the C-γ-S bond of L-cystathionine, yielding L-cysteine, 2-oxobutanoate and ammonia in a transsulfuration reaction (see cysteine biosynthesis/homocysteine degradation) [PMID 3309559, 15539209].
